60S ribosomal subunit, cytoplasmic

Organism: Homo sapiens

Subunits:
60S ribosomal protein L10 (RPL10, UniProt P27635)
60S ribosomal protein L10a (RPL10A, UniProt P62906)
60S ribosomal protein L11 (RPL11, UniProt P62913). Binds to 5S ribosomal RNA (By similarity). Required for rRNA maturation and formation of the 60S ribosomal subunits. Promotes nucleolar location of PML (By similarity).
60S ribosomal protein L12 (RPL12, UniProt P30050). Binds directly to 26S ribosomal RNA.
60S ribosomal protein L13 (RPL13, UniProt P26373)
60S ribosomal protein L13a (RPL13A, UniProt P40429). Associated with ribosomes but is not required for canonical ribosome function and has extra-ribosomal functions. Component of the GAIT (gamma interferon-activated inhibitor of translation) complex which mediates interferon-gamma-induced transcript-selective translation inhibition in inflammation processes. Upon interferon-gamma activation and subsequent phosphorylation dissociates from the ribosome and assembles into the GAIT complex which binds to stem loop-containing GAIT elements in the 3'-UTR of diverse inflammatory mRNAs (such as ceruplasmin) and suppresses their translation. In the GAIT complex interacts with m7G cap-bound eIF4G at or near the eIF3-binding site and blocks the recruitment of the 43S ribosomal complex. Involved in methylation of rRNA.
60S ribosomal protein L14 (RPL14, UniProt P50914)
60S ribosomal protein L15 (RPL15, UniProt P61313)
60S ribosomal protein L17 (RPL17, UniProt P18621)
60S ribosomal protein L18 (RPL18, UniProt Q07020)
60S ribosomal protein L18a (RPL18A, UniProt Q02543)
60S ribosomal protein L19 (RPL19, UniProt P84098)
60S ribosomal protein L21 (RPL21, UniProt P46778)
60S ribosomal protein L22 (RPL22, UniProt P35268)
60S ribosomal protein L23 (RPL23, UniProt P62829)
60S ribosomal protein L23a (RPL23A, UniProt P62750). This protein binds to a specific region on the 26S rRNA.
60S ribosomal protein L24 (RPL24, UniProt P83731)
60S ribosomal protein L26 (RPL26, UniProt P61254)
60S ribosomal protein L27 (RPL27, UniProt P61353)
60S ribosomal protein L27a (RPL27A, UniProt P46776)
60S ribosomal protein L28 (RPL28, UniProt P46779)
60S ribosomal protein L29 (RPL29, UniProt P47914)
60S ribosomal protein L3 (RPL3, UniProt P39023). The L3 protein is a component of the large subunit of cytoplasmic ribosomes.
60S ribosomal protein L30 (RPL30, UniProt P62888)
60S ribosomal protein L31 (RPL31, UniProt P62899)
60S ribosomal protein L32 (RPL32, UniProt P62910)
60S ribosomal protein L34 (RPL34, UniProt P49207)
60S ribosomal protein L35 (RPL35, UniProt P42766)
60S ribosomal protein L35a (RPL35A, UniProt P18077). Required for the proliferation and viability of hematopoietic cells. Plays a role in 60S ribosomal subunit formation. The protein was found to bind to both initiator and elongator tRNAs and consequently was assigned to the P site or P and A site.
60S ribosomal protein L36 (RPL36, UniProt Q9Y3U8)
60S ribosomal protein L36a (RPL36A, UniProt P83881)
60S ribosomal protein L37 (RPL37, UniProt P61927). Binds to the 23S rRNA.
60S ribosomal protein L37a (RPL37A, UniProt P61513)
60S ribosomal protein L38 (RPL38, UniProt P63173)
60S ribosomal protein L39 (RPL39, UniProt P62891)
60S ribosomal protein L4 (RPL4, UniProt P36578)
60S ribosomal protein L41 (RPL41, UniProt P62945). Interacts with the beta subunit of protein kinase CKII and stimulates phosphorylation of DNA topoisomerase II alpha by CKII.
60S ribosomal protein L5 (RPL5, UniProt P46777). Required for rRNA maturation and formation of the 60S ribosomal subunits. This protein binds 5S RNA.
60S ribosomal protein L6 (RPL6, UniProt Q02878). Specifically binds to domain C of the Tax-responsive enhancer element in the long terminal repeat of HTLV-I.
60S ribosomal protein L7 (RPL7, UniProt P18124). Binds to G-rich structures in 28S rRNA and in mRNAs. Plays a regulatory role in the translation apparatus; inhibits cell-free translation of mRNAs.
60S ribosomal protein L7a (RPL7A, UniProt P62424)
60S ribosomal protein L8 (RPL8, UniProt P62917)
60S ribosomal protein L9 (RPL9, UniProt P32969)
60S acidic ribosomal protein P0 (RPLP0, UniProt P05388). Ribosomal protein P0 is the functional equivalent of E.coli protein L10.
60S acidic ribosomal protein P1 (RPLP1, UniProt P05386). Plays an important role in the elongation step of protein synthesis.
60S acidic ribosomal protein P2 (RPLP2, UniProt P05387). Plays an important role in the elongation step of protein synthesis.
Ubiquitin-60S ribosomal protein L40 (UBA52, UniProt P62987). Ubiquitin: Exists either covalently attached to another protein, or free (unanchored). When covalently bound, it is conjugated to target proteins via an isopeptide bond either as a monomer (monoubiquitin), a polymer linked via different Lys residues of the ubiquitin (polyubiquitin chains) or a linear polymer linked via the initiator Met of the ubiquitin (linear polyubiquitin chains). Polyubiquitin chains, when attached to a target protein, have different functions depending on the Lys residue of the ubiquitin that is linked: Lys-6-linked may be involved in DNA repair; Lys-11-linked is involved in ERAD (endoplasmic reticulum-associated degradation) and in cell-cycle regulation; Lys-29-linked is involved in lysosomal degradation; Lys-33-linked is involved in kinase modification; Lys-48-linked is involved in protein degradation via the proteasome; Lys-63-linked is involved in endocytosis, DNA-damage responses as well as in signaling processes leading to activation of the transcription factor NF-kappa-B. Linear polymer chains formed via attachment by the initiator Met lead to cell signaling. Ubiquitin is usually conjugated to Lys residues of target proteins, however, in rare cases, conjugation to Cys or Ser residues has been observed. When polyubiquitin is free (unanchored-polyubiquitin), it also has distinct roles, such as in activation of protein kinases, and in signaling.